Mitochondrial DNA Repair in Neurodegenerative Diseases and Ageing
Mitochondrial DNA Repair in Neurodegenerative Diseases and Ageing. Veronica Bazzani, et al. Int J Mol Sci. 2022 Oct;23(19):11391. PMC9569545, F1

Mitochondrial quality control: regulating mitochondrial turnover and homeostatic mtDNA repair mechanisms and ROS scavenging (A). Various mechanisms can be activated to either prevent or eliminate mtDNA damage. The first line of defence involves ROS scavenging factors such as antioxidants, SOD, the thioredoxin system, and glutathione peroxidase (1). Repair mechanisms become activated after damage is sensed on the mtDNA. Among these, the mitochondrial BER pathway is the most well-characterised, but in the last decades, other common proteins of nDNA repair mechanisms have also been identified in mitochondria, shedding light on the possibility that these pathways have a role in mtDNA repair as well (2) [,]. If all these damage responses are not able to fully repair the lesion, then a single molecule of mtDNA can be degraded. This does not impact organelle physiology since each mitochondrion owns multiple copies of the same nucleic acid (3). Finally, if the damage is extensive, the whole mitochondrion can be degraded through mitophagy. Ubiquitin proteasome system (UPS) (B). Dysfunctional mitochondrial proteins can be degraded by the UPS, a specific degradation system which relies on the covalent binding of ubiquitin to lysine residues within target proteins. Ubiquitin is translocated via the E1, E2, and E3 enzymes (1) before reaching the damaged protein (2). The polyubiquitin-tagged protein is then translocated to the cytosolic proteasome for degradation (3), where the ubiquitin is recycled, ready for another round of polyubiquitination (4). UPS is crucial in preserving mitochondrial integrity and vice versa. Indeed, dysfunctional mitochondria with an increased number of damaged proteins could not only overflow the proteasome but also affect the proteasomal subunits themselves, thereby affecting the catalytic activity of the UPS. Once mitochondrial dysfunction and proteasomal impairments develop, a vicious cycle may start, leading to a progressive failure of the UPS and, consequently, to ageing or, in the worst scenario, to neurodegenerative diseases. Mitochondrial unfolded protein response (UPRmt) (C). The UPRmt system can be activated in response to an accumulation of unfolded proteins in mitochondria. The crucial role of the UPRmt protein ATF5 is explicated through its nuclear localisation sequence (NLS) and mitochondria targeting sequence (MTS) (1). Under physiological conditions, ATF5 is localised in mitochondria (red dashed arrow) and likely degraded by a protease (2) such as the one characterised in C. elegans []. If mitochondrial import is dysfunctional, ATF5 accumulates in the cytosol and is translocated into the nucleus (blue arrow), where it can influence the activation of the transcriptional factors c-Jun and CHOP, which in turn regulate the activation of genes able to restore mitochondrial functions (3). Mitochondrial dynamics (D). Mitochondria can orchestrate cycles of fusion and fission as part of their dynamic network, allowing the maintenance of shape, distribution, and size. This mechanism can also be used to cope with unrepairable damages such as inter-/intrastrand and DNA-protein cross-links through the removal of the damaged section of the mtDNA by mitophagy []. Fusion ((1), red arrows) is mediated by Mfn1, Mfn2, and Opa1 (2) and allows the mitochondria to bond together to respond to damage (3). Fission (blue arrows) can also mediate the response to an external stress (3) that causes mitochondrial dysfunction. Fission is mediated by dynamin-related protein 1 (Drp1) (4) and, opposite to fusion, acts to isolate the damaged area of the organelle for clearance by mitophagy (5). Mitophagy (E). Defective mitochondria can be cleared in a process called mitophagy. The whole organelle is isolated from the rest of the cell owing to the generation of an autophagosome (1). The fusion of the autophagosome with a lysosome gives rise to the autolysosome (2) containing a set of enzymes in an acidic environment which drives the degradation of proteins, lipids, and nucleic acids in a controlled manner (3). BER = base excision repair; DSB = double strand break; MMR = mismatch repair; ROS = reactive oxygen species; SOD = super oxidase dismutase; Ub = ubiquitin; UPRmt = mitochondrial unfolded protein response; UPS = ubiquitin proteasome system.

Candidate Homo sapiens genes, from OCR of the figure and alias matching: SSB, MFN1, MFN2
